EC 3.5.1.36: N-methyl-2-oxoglutaramate hydrolase

Other names: 5-hydroxy-N-methylpyroglutamate synthase
Class: Hydrolases (EC 3.-.-.-) > Acting on carbon-nitrogen bonds, other than peptide bonds (EC 3.5.-.-) > In linear amides (EC 3.5.1.-)
Reaction catalysed:
- N-methyl-2-oxoglutaramate + H2O = methylamine + 2-oxoglutarate
Rhea reactions: N-methyl-2-oxoglutaramate + H2O = methylamine + 2-oxoglutarate (RHEA:24108)
Comments:
- In the reverse reaction, the product cyclizes non-enzymically to 2-hydroxy-N-methyl-5-oxoproline.
